CD147 deficiency in T cells prevents thymic involution by inhibiting the EMT process in TECs in the presence of TGFB
CD147 deficiency in T cells prevents thymic involution by inhibiting the EMT process in TECs in the presence of TGFβ. Ruo Chen, et al. Cell Mol Immunol. 2021 Jan;18(1):171-181. PMC7853129, F6

TGFβ is an important factor that triggers the EMT process in TECs through the p-Smad2/FoxC2 signaling pathway, and the interaction of CD147 on T cells with Annexin A2 on TECs accelerates the EMT process in TECs via the Src/p-E-cadherin signaling pathway.

Automatic matches of the figure's words to Homo sapiens gene names (unchecked): CDH1, SRC, SMAD2, TEC, FOXC2
Automatic matches of the figure's words to Mus musculus gene names (unchecked): Cdh1, Src, Smad2, Tec, Foxc2
